Fertirelin (INN)
KEGG drug D07957

Properties:
  Formula: C55H76N16O12
  Exact mass: 1152.5829
  Mol weight: 1153.29

Efficacy:
  Gonadotropin-releasing hormone receptor agonist

Targets:
  GNRHR

Pathways of the targets:
  Neuroactive ligand-receptor interaction (hsa04080)
  GnRH signaling pathway (hsa04912)

Class:
  Hormonal agent
  DG01494  Gonadotropin-releasing hormone receptor agonist

Classification:
  Drug groups > Hormonal agent > DG01494  Gonadotropin-releasing hormone receptor agonist > DG01346  Fertirelin
  Target-based classification of drugs > G Protein-coupled receptors > Rhodopsin family > Gonadotropin-releasing hormone > GNRHR

Comment:
  See Fertirelin acetate
  Chemical structure group: DG01346

Cross-references:
  CAS: 38234-21-8
  PubChem: 96024652
  LigandBox: D07957
  NIKKAJI: J17.578A
